# Terfenadine
Type: chemical
Organism: Homo sapiens
Identifier: CHEBI:9453

Targets:
- Terfenadine (chemical) down-regulates the activity of HRH1 by chemical inhibition. PMID 19660947
- Terfenadine (chemical) down-regulates the activity of KCNH2 by chemical inhibition. PMID 9395068, PMID 19660947